RHEA:32663: 5-guanidino-2-oxopentanoate (3R)-methyltransferase

Enzyme classification: EC 2.1.1.243, 5-guanidino-2-oxopentanoate (3R)-methyltransferase
Equation: 5-guanidino-2-oxopentanoate + S-adenosyl-L-methionine = (3R)-5-guanidino-3-methyl-2-oxopentanoate + S-adenosyl-L-homocysteine + H(+)
Left side:
- 5-guanidino-2-oxopentanoate [5-guanidino-2-oxopentanoic acid zwitterion]: CHEBI:58489; formula C6H11N3O3, charge 0; SMILES NC(=[NH2+])NCCCC(=O)C(=O)[O-]
- S-adenosyl-L-methionine [S-adenosyl-L-methionine zwitterion]: CHEBI:59789; formula C15H23N6O5S, charge 1; SMILES C[S+](CC[C@H]([NH3+])C(=O)[O-])C[C@H]1O[C@@H](n2cnc3c(N)ncnc32)[C@H](O)[C@@H]1O
Right side:
- (3R)-5-guanidino-3-methyl-2-oxopentanoate [(3R)-5-guanidino-3-methyl-2-oxopentanoic acid zwitterion]: CHEBI:229580; formula C7H13N3O3, charge 0; SMILES C[C@H](CCNC(N)=[NH2+])C(=O)C(=O)[O-]
- S-adenosyl-L-homocysteine [S-adenosyl-L-homocysteine zwitterion]: CHEBI:57856; formula C14H20N6O5S, charge 0; SMILES Nc1ncnc2c1ncn2[C@@H]1O[C@H](CSCC[C@H]([NH3+])C(=O)[O-])[C@@H](O)[C@H]1O
- H(+) [hydron]: CHEBI:15378; formula H, charge 1; SMILES [H+]
Reaction SMILES (left to right): NC(=[NH2+])NCCCC(=O)C(=O)[O-].C[S+](CC[C@H]([NH3+])C(=O)[O-])C[C@H]1O[C@@H](N2C=NC3=C2N=CN=C3N)[C@H](O)[C@@H]1O>>C[C@H](CCNC(N)=[NH2+])C(=O)C(=O)[O-].NC1=NC=NC2=C1N=CN2[C@@H]1O[C@H](CSCC[C@H]([NH3+])C(=O)[O-])[C@@H](O)[C@H]1O.[H+]
Status: approved, chemically balanced.
Cross-references: MetaCyc RXN-11456; KEGG R09939

Enzymes curated in Swiss-Prot (2 proteins, 2 organisms):
- Pseudomonas syringae pv. syringae: mrsA, 2-ketoarginine methyltransferase (D5FKJ3; physiological direction left-to-right; experimental; PMID:20190091)
- Streptomyces arginensis: argN, 2-ketoarginine methyltransferase (M1T9N7; physiological direction left-to-right; experimental; PMID:24907335)

Literature: PMID:20190091, PMID:24907335, PMID:38887142
